Reaction: H2O + Stearoyllysophosphatidylcholine <-> Choline phosphate + Monostearin (SABIO-RK)

Bacillus cereus: sphingomyelin phosphodiesterase (EC 3.1.4.12), sph (P11889), sph (P09599), cerB (P33377). Source: Chromogenic assay for the activity of sphingomyelinase from Bacillus cereus and its application to the enzymatic hydrolysis of lysophospholipids (PMID 15516713).
  H2O + Stearoyllysophosphatidylcholine => Monostearin + Choline phosphate; rate law Michaelis-Menten; pH 7.5, 37 °C; concentration(Stearoyllysophosphatidylcholine) 0.001 M, concentration(unknown compound) 4e-07 to 2.33e-06 mg/ml, kcat/Km(Stearoyllysophosphatidylcholine) 2.617e-08 ± 4e-09 M^-1 s^-1, kcat 1.85e-05 ± 2e-06 s^-1, Km(Stearoyllysophosphatidylcholine) 0.000708 ± 8e-05 M